Organism: Solanum habrochaites (Wild tomato) (Lycopersicon hirsutum)

Member: Fructokinase-2, gene FRK2, UniProt Q7XJ81, EC 2.7.1.4
  D-fructose + ATP = D-fructose 6-phosphate + ADP + H(+) [RHEA:16125]

Pathway: starch biosynthesis (glycan biosynthesis) in Solanum habrochaites (Wild tomato) (Lycopersicon hirsutum).
